(3Z,5E)-dodecadienoyl-CoA + H2O = (3Z,5E)-dodecadienoate + CoA + H(+)
Rhea reaction RHEA:65172

Left side:
- (3Z,5E)-dodecadienoyl-CoA [(3Z,5E)-dodecadienoyl-CoA(4−)]: CHEBI:156333; formula C33H50N7O17P3S, charge -4; SMILES CCCCCC/C=C/C=C\CC(=O)SCCNC(=O)CCNC(=O)[C@H](O)C(C)(C)COP(=O)([O-])OP(=O)([O-])OC[C@H]1O[C@@H](n2cnc3c(N)ncnc32)[C@H](O)[C@@H]1OP(=O)([O-])[O-]
- H2O [water]: CHEBI:15377; formula H2O, charge 0; SMILES O
Right side:
- (3Z,5E)-dodecadienoate: CHEBI:156334; formula C12H19O2, charge -1; SMILES CCCCCC/C=C/C=C\CC(=O)[O-]
- CoA [coenzyme A(4−)]: CHEBI:57287; formula C21H32N7O16P3S, charge -4; SMILES CC(C)(COP(=O)([O-])OP(=O)([O-])OC[C@H]1O[C@@H](n2cnc3c(N)ncnc32)[C@H](O)[C@@H]1OP(=O)([O-])[O-])[C@@H](O)C(=O)NCCC(=O)NCCS
- H(+) [hydron]: CHEBI:15378; formula H, charge 1; SMILES [H+]
Reaction SMILES (left to right): CCCCCC/C=C/C=C\CC(=O)SCCNC(=O)CCNC(=O)[C@H](O)C(C)(C)COP(=O)([O-])OP(=O)([O-])OC[C@H]1O[C@@H](N2C=NC3=C2N=CN=C3N)[C@H](O)[C@@H]1OP(=O)([O-])[O-].[H]O[H]>>CCCCCC/C=C/C=C\CC(=O)[O-].CC(C)(COP(=O)([O-])OP(=O)([O-])OC[C@H]1O[C@@H](N2C=NC3=C2N=CN=C3N)[C@H](O)[C@@H]1OP(=O)([O-])[O-])[C@@H](O)C(=O)NCCC(=O)NCCS.[H+]
Status: approved, chemically balanced.
Gene Ontology function: GO:0052815 medium-chain fatty acyl-CoA hydrolase activity
Specific form of: a medium-chain fatty acyl-CoA + H2O = a medium-chain fatty acid + CoA + H(+) (RHEA:68184)

Enzymes curated in Swiss-Prot (2 proteins, 2 organisms):
- Escherichia coli (strain K12): tesB, Acyl-CoA thioesterase 2 (P0AGG2; physiological direction left-to-right; experimental; PMID:18702504)
- Escherichia coli O157:H7: tesB, Acyl-CoA thioesterase 2 (P0AGG3; physiological direction left-to-right; by similarity)

Literature: PMID:18702504
